Disease: MECP2-related severe neonatal encephalopathy
KEGG disease H01211
Category: Congenital malformation

MECP2-related severe neonatal encephalopathy is a rare disorder of males characterized by a static encephalopathy, severe developmental delays, hypotonia, seizures, and respiratory abnormalities that often leads to death at an early age. Mutations in the MECP2 gene cause this disease, and females with these same mutations typically have a disorder called Rett syndrome. Most boys with this disorder have been identified because they have female siblings with Rett syndrome.

## Genes
* MECP2 (methyl-CpG binding protein 2)

## Classification
* Human diseases in ICD-11 classification > 19 Certain conditions originating in the perinatal period > Neurological disorders specific to the perinatal or neonatal period > KB03  Neonatal encephalopathy, not elsewhere classified

## Comment
* Rett syndrome is described in H00440. [DS:H00440]

## Cross-references
* ICD-11: KB03
* MeSH: C580273
* OMIM: 300673

## References
* Geerdink N et al. MECP2 mutation in a boy with severe neonatal encephalopathy: clinical, neuropathological and molecular findings. Neuropediatrics 33:33-6 (2002) doi:10.1055/s-2002-23598
* Villard L et al. Two affected boys in a Rett syndrome family: clinical and molecular findings. Neurology 55:1188-93 (2000) doi:10.1212/WNL.55.8.1188
* Gonzales ML and LaSalle JM. The role of MeCP2 in brain development and neurodevelopmental disorders. Curr Psychiatry Rep 12:127-34 (2010) doi:10.1007/s11920-010-0097-7
